Pathway figure: Genes and interaction relationship in the module 31 (a) and 35 (b)
Paper: A network-pathway based module identification for predicting the prognosis of ovarian cancer patients. Xin Wang, et al. J Ovarian Res. 2016;9:73. PMC5093979, F3
Text mining of the figure suggests these Homo sapiens genes: DKK3, KIN, AIM2, FABP3, IRF1, PCNA, EXO1, GBP2, LIG3, GBP1, POLD2, POLD3, IRF2

Caption: Genes and interaction relationship in the module 31 (a) and 35 (b). The arrow indicates the co-expression relationship and known pathway regulatory relationship; the dotted line indicates the newly predicted interaction; the full line indicates the common complex
